Drug group: CYP4F2 substrate
KEGG drug group DG02980

[Class]
- Metabolizing enzyme substrate

[Members]
- D10547  Brincidofovir (JAN/USAN)  <US>
- Fingolimod
- D10001  Fingolimod (INN)
- D04187  Fingolimod hydrochloride (JAN/USAN)  <JP/US>
- D12549  Fingolimod lauryl sulfate  <US>
- Zilucoplan
- D12357  Zilucoplan (USAN/INN)
- D12356  Zilucoplan sodium (JAN)  <JP/US>
